Pathway figure: Cellular contributors to tau-dependent degeneration
Paper: Critical Molecular and Cellular Contributors to Tau Pathology. Liqing Song, et al. Biomedicines. 2021 Feb;9(2):190. PMC7918468, F4
Possible Homo sapiens genes, matched automatically to the figure's text: CX3CR1, CX3CL1, NLRP3

Caption: Cellular contributors to tau-dependent degeneration. The development of tau-related pathogenesis has characteristic stages, starting from the formation of tau species consisting of phosphorylated tau dissociated from microtubules ①. Abbreviation: pTau, phosphorylated tau. Hyperphosphorylation of tau incorrectly sorts tau into the somatodendritic compartment, which is linked to dysfunctional axonal transport ②, one of the earliest pathological features of tauopathies. Glial cells adapt a more neuroprotective phenotype with microglia classically activated ③ and astrocytes actively phagocytosing tau species ④. As disease progresses, astrocytes transform into a loss-of-function phenotype via lower-level expression of astrocyte-specific transporters, leading to neuronal excitotoxicity and upregulated tau release. Additionally, alternatively activated microglia in a pro-inflammatory phenotype are necessary and sufficient to induce reactive astrocytes with the capability of releasing neuroinflammatory cytokines ⑥. At the later stages of disease progression, the microglial-exosomal pathway acts as the essential tau propagation pathway ⑧ as an alternative to transsynaptic transduction, due to extensive synaptic degeneration and neuronal death ⑨. The formation of neuronal and glial tau plaques is the most important hallmark of tauopathies ⑩. Red arrows indicate pathological consequences of change. Created in BioRender.com.
